MNXR200513: reaction in the MetaNetX namespace

Reaction: a reduced one electron carrier + Cu(2+) = Cu(+) + Acceptor
Not balanced or not checked.
Compounds:
- a reduced one electron carrier (MNXM1134311; metacycM:Donor-H1), H4*, charge 0, SMILES [H][*]([H])([H])[H]
- Cu(2+) (MNXM731166; chebi:29036), Cu, charge 2, SMILES [Cu+2]
- Cu(+) (MNXM734750; chebi:49552), Cu, charge 1, SMILES [Cu+]
- Acceptor (MNXM8975; keggC:C00028)
EC numbers: 1.97.1

The same reaction in each source database:
- MetaCyc RXN-24058: Cu2+ + a reduced one electron carrier <=> Cu+ + an oxidized electron carrier + H+
